Relations of Homo sapiens OR13D1 in Comparative Toxicogenomics Database, through Pathway Commons
Pathway Commons computed the links between genes from records about chemicals. Many just mean that two genes share a chemical or a treatment in the cited papers.

OR13D1 is affected by CGP 52608 [PMID 28238834]; bis(2-ethylhexyl) phthalate [PMID 31163220]; valproic acid [PMID 29154799].
OR13D1 is in a complex with RORA.